Organism: Chlorobium phaeovibrioides (strain DSM 265 / 1930) (Prosthecochloris vibrioformis (strain DSM 265))

Sub-pathway: AMP from ADP
Step 1 of 1: Adenylate kinase, gene adk (Cvib_0952), UniProt A4SEQ7, EC 2.7.4.3
  AMP + ATP = 2 ADP [RHEA:12973]
  Location: Cytoplasm
  Evidence for the pathway: by sequence model

Sub-pathway: AMP from adenine
Step 1 of 1: Adenine phosphoribosyltransferase, gene apt (Cvib_1509), UniProt A4SGB1, EC 2.4.2.7
  AMP + diphosphate = 5-phospho-alpha-D-ribose 1-diphosphate + adenine [RHEA:16609]
  Location: Cytoplasm
  Function: Catalyzes a salvage reaction resulting in the formation of AMP, that is energically less costly than de novo synthesis.
  Evidence for the pathway: by sequence model

Pathway: AMP biosynthesis via salvage pathway (purine metabolism) in Chlorobium phaeovibrioides (strain DSM 265 / 1930) (Prosthecochloris vibrioformis (strain DSM 265)).
